Signaling by Lysophosphatidic acid receptor
Organism: Homo sapiens
Source: CellPhoneDB v5

Ligand -> receptor pairs (+ joins subunits):
LPAR1 -> ADGRE5 (receptor-receptor)
LPAR2 -> ADGRE5 (receptor-receptor)
LPAR3 -> ADGRE5 (receptor-receptor)

Ligand-side genes: LPAR1 (Lysophosphatidic acid receptor 1); LPAR2 (Lysophosphatidic acid receptor 2); LPAR3 (Lysophosphatidic acid receptor 3)
Receptor genes: ADGRE5 (Adhesion G protein-coupled receptor E5)